Candidate Mus musculus genes, from OCR of the figure and alias matching: Keap1, 106821731, Sesn2

Caption: The Nrf2 activation pathway. Under basal conditions, Nrf2 is found in the cytoplasm bound to the inhibitory protein Keap1, and protein levels are kept low through a ubiquitin-dependent degradation mechanism. During oxidative stress and the release of reactive oxygen species (ROS), structural restriction of the Keap1 protein complex stimulates the release of Nrf2 and its subsequent translocation into the nucleus. Sestrin 2 (sesn2) is also induced by oxidative stress and facilitates the autophagic degradation of Keap1 to ensure Nrf2 activation. Within the nucleus, Nrf2 functions as a strong transcriptional activator of antioxidant response elements (AREs) in the promoter segments of corresponding genes. Itaconate can alkylate cysteine residues on Keap1, allowing Nrf2 to accumulate in the cytoplasm, translocate to the nucleus, and increase the expression of antioxidant and anti-inflammatory genes
Paper: Inflammatory processes in the liver: divergent roles in homeostasis and pathology. Ola Ahmed, et al. Cell Mol Immunol. 2021 Jun;18(6):1375-1386. PMC8166849, F6
Pathway figure: Inflammatory processes in the liver: divergent roles in homeostasis and pathology
